Vdac3 (MGI:MGI:106922)
Organism: Mus musculus
Type: Gene Ontology causal activity model

Annotated activities:
- Vdac3 acts causally upstream of or within neuron-neuron synaptic transmission [mutant phenotype: PMID 11907043]
- Vdac3 acts causally upstream of or within behavioral fear response [mutant phenotype: PMID 11907043]
- Vdac3 acts causally upstream of or within chemical synaptic transmission [mutant phenotype: PMID 11907043]
- Vdac3 acts causally upstream of or within learning [mutant phenotype: PMID 11907043]
Other statements:
- Vdac3 (located in mitochondrial inner membrane) [high throughput direct assay: PMID 12865426]
- Vdac3 (located in mitochondrion (part of brain)) [high throughput direct assay: PMID 14651853]
- Vdac3 (located in mitochondrion (part of liver)) [high throughput direct assay: PMID 14651853]
- Vdac3 (located in mitochondrion (part of metanephros)) [high throughput direct assay: PMID 14651853]
- Vdac3 (located in mitochondrion) [high throughput direct assay: PMID 18614015]